RHEA:18669: adenosine nucleosidase

Enzyme classification: EC 3.2.2.7, adenosine nucleosidase
Equation: adenosine + H2O = D-ribose + adenine
Left side:
- adenosine: CHEBI:16335; formula C10H13N5O4, charge 0; SMILES Nc1ncnc2c1ncn2[C@@H]1O[C@H](CO)[C@@H](O)[C@H]1O
- H2O [water]: CHEBI:15377; formula H2O, charge 0; SMILES O
Right side:
- D-ribose [D-ribofuranose]: CHEBI:47013; formula C5H10O5, charge 0; SMILES OC[C@H]1OC(O)[C@H](O)[C@@H]1O
- adenine: CHEBI:16708; formula C5H5N5, charge 0; SMILES Nc1ncnc2[nH]cnc12
Reaction SMILES (left to right): NC1=C2N=CN([C@@H]3O[C@H](CO)[C@@H](O)[C@H]3O)C2=NC=N1.[H]O[H]>>OC[C@H]1OC(O)[C@H](O)[C@@H]1O.NC1=C2N=CNC2=NC=N1
Status: approved, chemically balanced.
Gene Ontology function: GO:0047622 adenosine nucleosidase activity
Cross-references: EcoCyc ADENOSINE-NUCLEOSIDASE-RXN; MetaCyc ADENOSINE-NUCLEOSIDASE-RXN; KEGG R01245
Specific form of: a purine D-ribonucleoside + H2O = a purine nucleobase + D-ribose (RHEA:23344)

Enzymes curated in Swiss-Prot (3 proteins, 2 organisms):
- Arabidopsis thaliana (Mouse-ear cress): NSH3, Nucleoside hydrolase 3 (Q8RY23; experimental; PMID:21235647); URH1, Uridine nucleosidase 1 (Q9SJM7; experimental; PMID:19293370)
- Caenorhabditis elegans: Y43F8C.13, Nucleoside hydrolase (Q9XWN7; experimental; PMID:12777783, PMID:28218438)

Literature: PMID:14085386
